Allylamine
organism not stated, Comparative Toxicogenomics Database, MeSH D000499

Allylamine analog results in decreased activity of protein:
- KDM1A (PMID 20148560)
